mTOR downstream pathway
Temsirolimus in the treatment of relapsed and/or refractory mantle cell lymphoma. S Galimberti, et al. Cancer Manag Res. 2010;2:181-189. PMC3004564, F3

mTOR downstream pathway. mTOR activates the kinase activity of S6K1 and mediates the release of eIF4E translation initiating factor, thus regulating the synthesis of proteins involved in growth, proliferation, survival, angiogenesis, and bioenergetics.

Candidate Homo sapiens genes, from OCR of the figure and alias matching: MTOR, EIF4EBP1, RPS6KB1
